Pathway figure: Pathways involved in the consequences of aneuploidy
Paper: Exploiting aneuploidy-imposed stresses and coping mechanisms to battle cancer. Lin Zhou, et al. Open Biol. 2020 Sep;10(9):200148. PMC7536071, Figure 2
Possible Homo sapiens genes, matched automatically to the figure's text: TP53, CGAS, PRKAG2, PRKAA1, PRKAA2, PRKAB1, PRKAB2, PRKAG1, PRKAG3, MCM2, MCM5, MCM6, MCM7, MCM3, MCM4, MCM8, MCMDC2, MCM9

Caption: Pathways involved in the consequences of aneuploidy. The role of aneuploidy in tumorigenesis depends on tumour stage, cell type, genomic context, tumour microenvironment and immune response. Aneuploidy promoting detrimental cellular stresses, such as proteotoxic stress (HSP inhibition, proteasome inhibition), metabolic stress (AMPK stimulation), replication stress (MCM inhibition, nucleoside depletion) and mitotic stress (microtubule poisons) can activate apoptosis and senescence, suppressing tumour development. On the other hand, cancer cells can develop tolerance mechanisms to permit the propagation of aneuploid cells. Some proliferating aneuploid cells may stimulate the DNA damage response leading to senescence and cGAS activation. The resulting senescent cells can produce SASPs and the activated cGAS pathway increases pro-inflammatory cytokines to elicit NK cell recognition to suppress tumorigenesis or to promote tumorigenesis or metastasis.
